Ortholog: p-cumate 2,3-dioxygenase ferredoxin component
KEGG ortholog K16304
Symbol: cmtAd

## Reactions catalysed
  p-Cumate + Oxygen + NADH + H+ <=> cis-2,3-Dihydroxy-2,3-dihydro-p-cumate + NAD+ (R05247)

## Pathways
  Xylene degradation (map00622)
  Metabolic pathways (map01100)
  Microbial metabolism in diverse environments (map01120)
  Degradation of aromatic compounds (map01220)

## Modules
  Cumate degradation, p-cumate => 2-oxopent-4-enoate + 2-methylpropanoate (M00539)

## Functional classification
  Dioxygenases [br01602.html] > Dioxygenases in aromatic ring cleavage

## References
  Eaton RW. p-Cumate catabolic pathway in Pseudomonas putida Fl: cloning and characterization of DNA carrying the cmt operon. J Bacteriol 178:1351-62 (1996) PMID:8631713
